(5aS)-5,5a-Dihydrophenazine-1,6-dicarboxylate
KEGG compound C21410

Properties:
  Formula: C14H10N2O4
  Exact mass: 270.0641
  Mol weight: 270.24

Reactions:
  (1R,10aS)-1,4,10,10a-Tetrahydrophenazine-1,6-dicarboxylate + Oxygen <=> (5aS)-5,5a-Dihydrophenazine-1,6-dicarboxylate + Hydrogen peroxide (R11490, EC 1.10.3.16)
  (5aS)-5,5a-Dihydrophenazine-1,6-dicarboxylate <=> 5,10-Dihydrophenazine-1,6-dicarboxylate (R11574)

Pathways:
  Phenazine biosynthesis (map00405)
  Biosynthesis of secondary metabolites (map01110)

Cross-references:
  PubChem: 328082953
